Relations between molecules in a Homo sapiens pathway from PathBank.
These relations were computed from reaction records, so a cited paper may support only one of the underlying steps.

- AADAT catalyses a step that precedes the step catalysed by AASS; DHTKD1 [PMID 2188967, 9727038, 11752427, 12126930, 15946682, 18056995 and 2 more]; DLD, DLST [PMID 2188967, 9727038, 11752427, 12126930, 15946682, 18056995 and 1 more].
- AASS catalyses a step that precedes the step catalysed by AADAT; ALDH7A1 [PMID 235294, 1169916, 6434529, 10775527, 16491085, 19885858].
- ACAT1 catalyses a step that precedes the step catalysed by ACAT2 [PMID 5725512, 15733928, 17371050]; DHTKD1 [PMID 2188967, 9727038, 11752427, 15946682, 17371050, 20167786 and 2 more]; DLD [PMID 676035, 1429740, 1542694, 2188967, 2365818, 2914958 and 19 more]; DLST [PMID 676035, 1542694, 2188967, 8076640, 9727038, 11752427 and 5 more].
- ACAT2 catalyses a step that precedes the step catalysed by ACAT1 [PMID 5725512, 15733928, 17371050]; DHTKD1 [PMID 15733928, 23141293]; DLD [PMID 2365818, 3718468, 9621512, 15733928]; DLST.
- ALDH7A1 catalyses a step that precedes the step catalysed by AADAT [PMID 12126930, 16491085, 18056995, 18056996, 19885858].
- DHTKD1 catalyses a step that precedes the step catalysed by GCDH [PMID 2188967, 9727038, 11705404, 11752427, 15274622, 15946682 and 2 more].
- DLD catalyses a step that precedes the step catalysed by ACAT1 [PMID 676035, 3174635, 9045657, 12372595, 16049940, 16436377 and 2 more]; ACAT2; GCDH [PMID 2188967, 9727038, 11752427, 15274622, 15946682, 18775954].
- DLST catalyses a step that precedes the step catalysed by GCDH [PMID 2188967, 9727038, 11752427, 15274622, 15946682, 18775954].
- ECHS1 catalyses a step that precedes the step catalysed by HADH [PMID 1121275, 2817332, 4452359, 6137188, 7558027, 7567999 and 27 more]; HSD17B10 [PMID 1121275, 4452359, 6137188, 7558027, 7567999, 7649996 and 26 more].
- GCDH catalyses a step that precedes the step catalysed by ECHS1 [PMID 7558027, 9073515, 11705404].
- HADH catalyses a step that precedes the step catalysed by ACAT1 [PMID 676035, 3709573, 8687463, 10231530, 17143551, 17143552 and 2 more]; ACAT2; HSD17B10 [PMID 4452359, 6137188, 7567999, 7834997, 8962082, 11750882].
- HSD17B10 catalyses a step that precedes the step catalysed by ACAT1 [PMID 676035, 5725512, 12696021, 12872843, 15342248, 17143551 and 2 more]; ACAT2 [PMID 12696021]; HADH [PMID 4452359, 6137188, 7567999, 7834997, 8962082, 11750882].
- SLC25A2 catalyses a step that precedes the step catalysed by AASS.
- SLC7A2 catalyses a step that precedes the step catalysed by SLC25A2 [PMID 1348489, 7534987, 8954799, 11342143, 11414754, 11591158 and 4 more].
- Coenzyme A is consumed under control of ACAT1, ACAT2, DHTKD1, DLD, DLST.
- Each of acetoacetyl-CoA, acetyl-CoA is consumed under control of ACAT1, ACAT2.
- Each of water, crotonoyl-CoA is consumed under control of ECHS1.
- (R)-3-hydroxybutanoyl-CoA is consumed under control of ECHS1, HADH, HSD17B10.
- glutaryl-CoA is consumed under control of GCDH.
- 2-oxoadipic acid is consumed under control of AADAT, DHTKD1, DLD, DLST.
- NAD(+) is consumed under control of HADH, HSD17B10.
- Each of L-glutamic acid, 2-aminoadipic acid is consumed under control of AADAT.
- L-saccharopine is consumed under control of AASS [PMID 6434529, 10775527].
- allysine is consumed under control of ALDH7A1 [PMID 21185811].
- L-lysine is consumed under control of AASS.
- L-pipecolic acid is consumed under control of PIPOX [PMID 10772957].
- 2-oxoglutaric acid is consumed under control of AADAT, AASS.
- Coenzyme A is used to produce acetyl-CoA, glutaryl-CoA.
- acetoacetyl-CoA is used to produce acetyl-CoA.
- acetyl-CoA is used to produce Coenzyme A, acetoacetyl-CoA.
- Each of water, crotonoyl-CoA is used to produce (R)-3-hydroxybutanoyl-CoA.
- (R)-3-hydroxybutanoyl-CoA is used to produce NADH, acetoacetyl-CoA, crotonoyl-CoA, hydron, water.
- glutaryl-CoA is used to produce crotonoyl-CoA.
- 2-oxoadipic acid is used to produce 2-aminoadipic acid, 2-oxoglutaric acid, glutaryl-CoA.
- NAD(+) is used to produce NADH, acetoacetyl-CoA, hydron.
- L-glutamic acid is used to produce 2-aminoadipic acid, 2-oxoglutaric acid.
- L-saccharopine is used to produce L-glutamic acid, allysine.
- allysine is used to produce 1-piperideine-6-carboxylic acid, 2-aminoadipic acid.
- L-lysine is used to produce L-saccharopine.
- L-pipecolic acid is used to produce hydrogen peroxide [PMID 10772957]; 1-piperideine-6-carboxylic acid.
- 2-oxoglutaric acid is used to produce 2-oxoadipic acid, L-glutamic acid, L-saccharopine.
- 2-aminoadipic acid is used to produce 2-oxoadipic acid, L-glutamic acid.
- 1-piperideine-6-carboxylic acid is used to produce allysine.
- AADAT controls production of 2-aminoadipic acid, 2-oxoadipic acid, 2-oxoglutaric acid, L-glutamic acid.
- AASS controls production of L-glutamic acid, allysine; L-saccharopine [PMID 6434529, 10775527].
- Each of ACAT1, ACAT2 controls production of Coenzyme A, acetoacetyl-CoA, acetyl-CoA.
- ALDH7A1 controls production of 2-aminoadipic acid.
- Each of DHTKD1, DLD, DLST controls production of glutaryl-CoA.
- ECHS1 controls production of (R)-3-hydroxybutanoyl-CoA, crotonoyl-CoA, water.
- GCDH controls production of crotonoyl-CoA.
- Each of HADH, HSD17B10 controls production of NADH, acetoacetyl-CoA, hydron.
- PIPOX controls production of hydrogen peroxide [PMID 10642506, 10772957, 24043460]; 1-piperideine-6-carboxylic acid [PMID 10772957].
- Coenzyme A reacts with 2-oxoadipic acid, acetoacetyl-CoA.
- water reacts with crotonoyl-CoA.
- (R)-3-hydroxybutanoyl-CoA reacts with NAD(+).
- 2-oxoadipic acid reacts with L-glutamic acid.
- L-lysine reacts with 2-oxoglutaric acid.
- 2-oxoglutaric acid reacts with 2-aminoadipic acid.
- Each of SLC25A2, SLC7A2 controls transport of the chemical L-lysine.
- Found in complexes with one another: DHTKD1, DLD, DLST [PMID 29211711].

Genes (15): AADAT, AASS, ACAT1, ACAT2, ALDH7A1, DHTKD1, DLD, DLST, ECHS1, GCDH, HADH, HSD17B10, PIPOX, SLC25A2, SLC7A2
Small molecules (20): (R)-3-hydroxybutanoyl-CoA; 1-piperideine-6-carboxylic acid; 2-aminoadipic acid; 2-oxoadipic acid; 2-oxoglutaric acid; Coenzyme A; L-glutamic acid; L-lysine; L-pipecolic acid; L-saccharopine; NAD(+); NADH; acetoacetyl-CoA; acetyl-CoA; allysine; crotonoyl-CoA; glutaryl-CoA; hydrogen peroxide; hydron; water

Pathway: 2-Aminoadipic 2-Oxoadipic Aciduria